cyanate + hydrogencarbonate + H(+) = carbamate + CO2
Rhea reaction RHEA:18489

Left side:
- cyanate: CHEBI:29195; formula CNO, charge -1; SMILES N#C[O-]
- hydrogencarbonate: CHEBI:17544; formula CHO3, charge -1; SMILES O=C([O-])O
- H(+) [hydron]: CHEBI:15378; formula H, charge 1; SMILES [H+]
Right side:
- carbamate: CHEBI:13941; formula CH2NO2, charge -1; SMILES NC(=O)[O-]
- CO2 [carbon dioxide]: CHEBI:16526; formula CO2, charge 0; SMILES O=C=O
Reaction SMILES (left to right): N#C[O-].O=C([O-])O.[H+]>>NC(=O)[O-].O=C=O
Status: approved, chemically balanced.
Cross-references: EcoCyc R524-RXN; MetaCyc R524-RXN; KEGG R03546
Comment: RHEA:18489 part of RHEA:11120

Literature: PMID:7768821, PMID:7947823, PMID:3110153, PMID:6994799, PMID:13775509, PMID:10801492, PMID:5322950
